Compound: Methyldopa anhydrous
KEGG compound C07194
Also called: Methyldopa

Properties
  Formula: C10H13NO4
  Exact mass: 211.0845
  Mol weight: 211.21

Comment
  Same as: D08205

Cross-references
  CAS: 555-30-6
  PubChem: 9403
  NIKKAJI: J9.247I
